# EPILEPSY, PROGRESSIVE MYOCLONIC 2B
Organism: Homo sapiens
Source: DisGeNet, disease

Members (2):
- EPM2A, NHLRC1